Possible Homo sapiens genes, matched automatically to the figure's text: CLCA1, STAT6, MAPK13

Caption: Schematic of CLCA1-driven MCM in human airways based on the current literature. IL-13 induces CLCA1 gene expression through activated STAT6. CLCA1 protein is expressed, is secreted, and undergoes proteolytic self-cleavage to yield two fragments (N-CLCA1: N-terminal fragment; C-CLCA1: C-terminal fragment). N-CLCA1 engages and activates the CaCC TMEM16A. Downstream, a signaling pathway is activated through MAPK13 which leads to induction of the inflammatory mucin MUC5AC, followed by goblet cell differentiation and subsequent MCM. It is currently unknown whether or how the steps highlighted in the dashed ellipse (CLCA1 cleavage and activation of TMEM16A) contribute to the activation of MAPK13.
Paper: Novel Roles for Chloride Channels, Exchangers, and Regulators in Chronic Inflammatory Airway Diseases. Monica Sala-Rabanal, et al. Mediators Inflamm. 2015;2015:497387. PMC4647060, F2
Pathway figure: Schematic of CLCA1-driven MCM in human airways based on the current literature
